transglutaminase 6
KEGG ortholog K05624
Symbol: TGM6
EC: 2.3.2.13

Diseases:
  Spinocerebellar ataxia (SCA) (H00063)

Functional classification:
  KEGG Orthology (KO) > Not Included in Pathway or Brite > Unclassified: metabolism > Enzymes with EC numbers
  Enzymes > 2. Transferases > 2.3  Acyltransferases > 2.3.2  Aminoacyltransferases > 2.3.2.13  protein-glutamine gamma-glutamyltransferase

Genes in model organisms:
  Homo sapiens (human): TGM6
  Mus musculus (house mouse): Tgm6
  Rattus norvegicus (rat): Tgm6

Cross-references:
  GO: 0003810
